Pathway: tricarboxylic acid cycle
Organism: Methanocaldococcus jannaschii (strain ATCC 43067 / DSM 2661 / JAL-1 / JCM 10045 / NBRC 100440) (Methanococcus jannaschii)

Class: Carbohydrate metabolism

Sub-pathway: succinate from succinyl-CoA (ligase route)
Step 1 of 1: Succinate--CoA ligase [ADP-forming] subunit beta, gene sucC (MJ0210), UniProt Q57663, EC 6.2.1.5
  succinyl-CoA + ADP + phosphate => succinate + ATP + CoA [RHEA:17661]
  succinyl-CoA + GDP + phosphate => GTP + succinate + CoA [RHEA:22120]
  Cofactors: Mg(2+)
  Function: Succinyl-CoA synthetase functions in the citric acid cycle (TCA), coupling the hydrolysis of succinyl-CoA to the synthesis of either ATP or GTP and thus represents the only step of substrate-level phosphorylation in the TCA. The beta subunit provides nucleotide specificity of the enzyme and binds the substrate succinate, while the binding sites for coenzyme A and phosphate are found in the alpha subunit.
  Evidence for the pathway: by sequence model
Step 1 of 1: Succinate--CoA ligase [ADP-forming] subunit alpha, gene sucD (MJ1246), UniProt Q58643, EC 6.2.1.5
  succinyl-CoA + ADP + phosphate => succinate + ATP + CoA [RHEA:17661]
  succinyl-CoA + GDP + phosphate => GTP + succinate + CoA [RHEA:22120]
  Evidence for the pathway: by sequence model
